holo-[mycocerosate synthase] (cpd42301) in ModelSEED biochemistry

Consumed in:
- ATP + Carboxylic acid + holo-[mycocerosate synthase] <=> PPi + AMP + long-chain fatty acyl-[mycocerosate synthase] (rxn48639)
- 5'-Acylphosphoadenosine + holo-[mycocerosate synthase] <=> AMP + H+ + long-chain fatty acyl-[mycocerosate synthase] (rxn53303)